Target: ACOT11
Organism: Homo sapiens
Identifier: Q8WXI4
Protein name: Acyl-coenzyme A thioesterase 11

Regulation collected from pathway and interaction resources:
1. AR (Androgen receptor) induces transcription of ACOT11 [ExTRI, HTRIdb; PMID 10318839, 20610535]

Intercellular roles and location: intracellular